SynGO synapse annotation of Hnrnpd
GO-CAM causal activity model. Organism: Rattus norvegicus.
Rationale: Results: -Literal: "Western blots showed that, unlike classical synaptic markers such as SynGAP and Homer1, these hnRNPs were present but not enriched in PSD fractions (Fig. 5A). West- ern blots for postsynaptic (PSD95) and presynaptic (SV2) mark- ers confirmed that we had isolated an enriched PSD fraction (Fig. 5A). To confirm our SILAC results, we performed Western blots for several proteins in PSD fractions isolated from cultured cor- tical neurons stimulated with cLTP BDNF or inhibited with TTX (Fig. 5B). These immunoblots confirmed the SILAC pre- dicted results (Fig. 5B, arrows), showing that hnRNPs M, D, G, and A2/B1 accumulated in PSDs after cLTP BDNF treatment, while SynGAP and homer1 were decreased at PSDs in response to this stimulation (Fig. 5 B, C). No changes in abundance were de- tected for PSD95 or FMRP (FMRP was barely detectable in the PSD fraction; Fig. 5B,C). Using immunocytochemical analysis, we found that hnRNPs G, M, D, and A2/B1 were present in the nucleus (data not shown), as well as in neuronal dendrites and dendritic spines where they colocalized with PSD95 (Fig. 5D). Moreover, using image quantitation, we found that cLTP BDNF resulted in an increase in the colocalization of hnRNPs M, A2/B1, G, and D with PSD-95, which further confirmed our bio- chemical analysis and SILAC results (Fig. 5E).". Experimental description: Methods section: Cell cultures, neuronal stimulation. -Literal: "rats were euthanised using CO2 in compliance with..."

Annotated activities:
1. activity of Hnrnpd [PMID 22238095]
   occurs in: postsynaptic density (part of glutamatergic synapse (part of hippocampal formation)) [PMID 22238095]

Gene products: Hnrnpd